Operon: argU
Species: Escherichia coli K-12 MG1655
Database: RegulonDB 14.5
Location: 564723-564799, forward strand
Promoter sequences: the transcription start is the capital letter

Genes in order:
1. argU (b0536): tRNA-Arg(UCU)

Transcription units:
- argU, from promoter argUp (sigma70), start -20 from argU, sequence cagcaaccagatcaaaagccattgactcagcaagggttgaccgtataattcacgcgattaCaccgcattgcggtatcaacg; activated by Fis. Weak evidence.
